Operon: gcvA
Species: Escherichia coli K-12 MG1655
Database: RegulonDB 14.5
Location: 2941650-2942567, reverse strand
Promoter sequences: the transcription start is the capital letter

Genes in order:
1. gcvA (b2808): DNA-binding transcriptional dual regulator GcvA

Transcription units:
- gcvA, from promoter gcvAp (sigma70), start -72 from gcvA, sequence aagtgccgccactataggtatttgctggtagaagctcaacggacaatttataatggctcaGattaaaaaaactaataggtt; repressed by GcvA. Unrated evidence, PMID 8522138, 31063124, 22020646, 11114904.
